# ITGA2-ITGB1-CHAD complex

Organism: Homo sapiens

## Subunits
Chondroadherin (CHAD, UniProt O15335). Promotes attachment of chondrocytes, fibroblasts, and osteoblasts. This binding is mediated (at least for chondrocytes and fibroblasts) by the integrin alpha(2)beta(1). May play an important role in the regulation of chondrocyte growth and proliferation (By similarity).
Integrin alpha-2 (ITGA2, UniProt P17301)
Integrin beta-1 (ITGB1, UniProt P05556)